Organism: Homo sapiens

Regulation collected from pathway and interaction resources:
GSK3B (Glycogen synthase kinase-3 beta) acts on [this gene product] [HPRD, Lit-BM-17, PhosphoPoint, PhosphoSite, SIGNOR, iPTMnet; PMID 15752768]
Phosphorylation at Thr53 by GSK3B [KEA; PMID 15752768]
Phosphorylation at Ser57 by GSK3B [KEA; PMID 15752768]
Phosphorylation at Thr133 by GSK3B [KEA; PMID 15752768]
Phosphorylation at Ser137 by GSK3B [KEA; PMID 15752768]
Phosphorylation at Thr151 by GSK3B [HPRD, KEA, PhosphoSite, SIGNOR; PMID 15752768]
Phosphorylation at Ser155 by GSK3B [HPRD, KEA, PhosphoSite, SIGNOR; PMID 15752768]

Intercellular roles and location: ecm, intracellular

Target: CABYR
Identifier: O75952
Protein name: Calcium-binding tyrosine phosphorylation-regulated protein